Organism: Homo sapiens
Source: PhosphoSitePlus kinase-substrate dataset
Notation: residue and position, then seven residues on each side, with modifiable residues in lower case

Substrates (8):
- PAK1 (p21 (RAC1) activated kinase 1): Y153 tDksAEDyNssNALN (in vitro)
- PTK2 (protein tyrosine kinase 2): Y925 DRsNDkVyENVtGLV in Focal_AT (in vitro); Y577 yMEDstyyKAsKGKL in PK_Tyr_Ser-Thr (in vivo and in vitro); Y1007 kMKLAQQyVMTSLQQ in Focal_AT (in vitro); Y898 LSsPADSyNEGVKLQ (in vitro); Y742 HMVQTNHyQVSGYPG (in vitro); Y861 PIGNQHIyQPVGKPD (in vitro); Y441 GDVHQGIyMsPENPA in PK_Tyr_Ser-Thr (in vitro); Y194 ALEKKSNyEVLEkDV in FERM_M (in vitro); Y576 RyMEDstyyKAsKGK in PK_Tyr_Ser-Thr (in vitro)
- RUFY1 (RUN and FYVE domain containing 1): Y400 RQGLDEMysDVWKQL (in vivo); Y389 TKVELETykQTRQGL (in vivo)
- BCAR1 (BCAR1 scaffold protein, Cas family member): Y12 NVLAKALyDNVAEsP in SH3_1 (in vitro)
- BAK1 (BCL2 antagonist/killer 1): Y108 QPTAENAyEyFTkIA in Bcl-2 (in vivo and in vitro)
- MET (MET proto-oncogene, receptor tyrosine kinase): Y1235 DMyDkEyysVHNktG in PK_Tyr_Ser-Thr (in vivo)
- FGFR1 (fibroblast growth factor receptor 1): Y653 RDIHHIDyykKTTNG in PK_Tyr_Ser-Thr (in vivo); Y654 DIHHIDyykKTTNGR in PK_Tyr_Ser-Thr (in vivo)
- TNK2 (tyrosine kinase non receptor 2): Y860 KVsstHyyLLPERPs (in vivo); Y859 KKVsstHyyLLPERP (in vivo)

Kinase: BMX (BMX non-receptor tyrosine kinase)
